Organism: Bos taurus
Type: enzyme
General function: Replication, recombination and repair

Associated metabolites:
Zinc

Protein: NEIL1 protein (gene NEIL1, UniProt A6QQJ6, BMDBP02354)